Atrazine degradation

ModelSEED model template for human. Each reaction is followed by the functional roles that bring it into a model.

Urea <=> H2O + Cyanamide (rxn00564; conditional)
  requires: cyanamide hydratase (EC 4.2.1.69)
H2O + H+ + N-Isopropylammelide <=> Cyanuric acid + 2-Propanamine (rxn03846; conditional)
2 H2O + Cyanuric acid <=> H+ + H2CO3 + Biuret (rxn03847; conditional)
H2O + Biuret <=> NH3 + Allophanate (rxn03849; conditional)
O2 + 2 Atrazine <=> 2 Acetone + 2 Deisopropylatrazine (rxn03850; conditional)
O2 + 2 Deisopropylatrazine <=> 2 Acetaldehyde + 2 Deisopropyldeethylatrazine (rxn03853; conditional)
O2 + 2 Atrazine <=> 2 Acetaldehyde + 2 Deethylatrazine (rxn03851; conditional)
O2 + 2 Deethylatrazine <=> 2 Acetone + 2 Deisopropyldeethylatrazine (rxn03854; conditional)
H2O + Deisopropyldeethylatrazine <=> NH3 + 2-Chloro-4-hydroxy-6-amino-1,3,5-triazine (rxn03855; gapfilling)
H2O + H+ + Melamine <=> NH3 + Ammeline (rxn04777; gapfilling)
H2O + H+ + Ammeline <=> NH3 + Ammelide (rxn04778; conditional)
H2O + H+ + Ammelide <=> NH3 + Cyanuric acid (rxn04776; conditional)
H2O + H+ + Cyromazine <=> NH3 + N-Cyclopropylammeline (rxn04779; conditional)
H2O + H+ + N-Cyclopropylammeline <=> NH3 + N-Cyclopropylammelide (rxn04780; conditional)
H2O + H+ + N-Cyclopropylammelide <=> Cyanuric acid + Cyclopropylamine (rxn04781; conditional)
H2O + Atrazine <=> H+ + Cl- + Hydroxyatrazine (rxn06933; conditional)
  requires: atrazine chlorohydrolase (EC 3.8.1.8)
H2O + 2-Chloro-4-hydroxy-6-amino-1,3,5-triazine <=> Cl- + Ammelide (rxn07177; conditional)
H2O + H+ + Hydroxyatrazine <=> Ethylamine + N-Isopropylammelide (rxn03845; conditional)
H2O + H+ + 2,4-Dihydroxy-6-(N'-ethyl)amino-1,3,5-triazine <=> Ethylamine + Cyanuric acid (rxn03858; conditional)
H2O + H+ + Deisopropylhydroxyatrazine <=> NH3 + 2,4-Dihydroxy-6-(N'-ethyl)amino-1,3,5-triazine (rxn03859; conditional)
H2O + Deisopropylatrazine <=> H+ + Cl- + Deisopropylhydroxyatrazine (rxn06935; conditional)